Target: SFRP5
Organism: Homo sapiens
Identifier: Q5T4F7
Protein name: Secreted frizzled-related protein 5

Regulation collected from pathway and interaction resources:
1. AR (Androgen receptor) regulates transcription of SFRP5 [HTRIdb; PMID 20610535]
2. DNMT1 (DNA (cytosine-5)-methyltransferase 1) induces transcription of SFRP5 [IntAct, TRRUST, DoRothEA confidence A; PMID 24374650]
3. DNMT3A (DNA (cytosine-5)-methyltransferase 3A) induces transcription of SFRP5 [TRRUST; PMID 24374650]
4. hsa-miR-125b targets the mRNA of SFRP5 [miRTarBase; PMID 27592695]

Intercellular roles and location: ecm, intracellular, ligand, ligand regulator, secreted